Protein: Stat5a (signal transducer and activator of transcription 5A)
Species: Mus musculus
Database: PhosphoSitePlus regulatory sites
Protein type: DNA-binding; Motility/polarity/chemotaxis; Oncoprotein; Transcription factor
UniProt: P42230

Modified sites with a known effect (5):
- S127 phosphorylation: VREANNCsSPAGVLV | function: phosphorylation | process: transcription, induced | other binding: DNA (induced) | note: Phosphorylation of S127 or S128 is required for transcription.  Phosphorylation of S127/S128 required for phosphorylation on Y694 and binding of DNA. | PMID 15863494
- S128 phosphorylation: REANNCSsPAGVLVD | function: phosphorylation | process: transcription, induced | other binding: DNA (induced) | note: Phosphorylation of S127 or S128 is required for transcription.  Phosphorylation of S127/S128 required for phosphorylation on Y694 and binding of DNA. | PMID 15863494
- Y694 phosphorylation: LAKAVDGyVKPQIKQ | function: activity, induced | process: carcinogenesis, induced; carcinogenesis, inhibited; cell growth, induced; transcription, induced; signaling pathway regulation; transcription, altered; cell growth, altered | other binding: DNA (induced) | note: induces IL-2 signaling | PMID 10744710; 11413148; 12091337; 12529425; 20028972; 25143441; 26710253; 32122995; 34535769; 36356831; 36773294
- S725 phosphorylation: TYMDQAPsPVVCPQP | function: activity, induced; molecular association, regulation; activity, inhibited; phosphorylation | process: carcinogenesis, altered; cell growth, induced | other binding: DNA (disrupted) | PMID 10744710; 12091337; 12529425; 20508164; 24263804
- S779 phosphorylation: DSLDARLsPPAGLFT | function: activity, induced; molecular association, regulation; intracellular localization | process: carcinogenesis, altered; cell growth, induced; transcription, induced | protein binding: HER4 (induced) | PMID 12732616; 15863494; 20508164; 24263804
